Organism: Pseudomonas aeruginosa PAO1
Location: Cytoplasmic

Protein: conserved hypothetical protein (PA3461); also called yhfE